Pathway figure: miR-29a as an epigenetic modifier
Paper: New Insights into the Role of miR-29a in Hepatocellular Carcinoma: Implications in Mechanisms and Theragnostics. Ya-Ling Yang, et al. J Pers Med. 2021 Mar;11(3):219. PMC8003318, Figure 3
Possible Homo sapiens genes, matched automatically to the figure's text: AFP, SETDB1, MEG3, DNMT3A, TET1, TET3, TET2, SOCS1, MMP9

Caption: miR-29a as an epigenetic modifier. Graphic illustration of miR-29a signaling pathway on epigenetics in the context of tumor growth and metastasis. The PMID of references of interest are indicated above the corresponding genes.
